Organism: Mus musculus
Source: CellChatDB v2

Ligand -> receptor pairs (+ joins subunits):
Sema7a -> Itgb1+Itga1 (cell-cell contact; PMID 22325954)
Sema7a -> Plxnc1 (cell-cell contact; PMID 27533782)

Ligand-side genes: Sema7a (Semaphorin-7A)
Receptor genes: Itga1 (Integrin alpha-1); Itgb1 (Integrin beta-1); Plxnc1 (Plexin-C1)

Signalling family: SEMA7 signalling